7,12-dioxo-lithocholate (cpd37752) in ModelSEED biochemistry

formula C24H35O5, charge -1; SMILES C[C@H](CCC(=O)[O-])[C@H]1CC[C@H]2[C@@H]3C(=O)C[C@@H]4C[C@H](O)CC[C@]4(C)[C@H]3CC(=O)[C@]12C; InChIKey MAFJMPFLJJCSTB-FQBQTYDJSA-M

Synonyms: (3alpha,5beta)-3-hydroxy-7,12-dioxocholan-24-oate; 3alpha-hydroxy-7,12-dioxo-5beta-cholanate; 7,12-diketolithocholate; 7,12-dioxolithocholate

MetaCyc CPD-25826; ChEBI 137789

Formed in:
- NADP + 3alpha,7alpha-Dihydroxy-12-oxo-5beta-cholanate <=> NADPH + H+ + 7,12-dioxo-lithocholate (rxn53580)
- NADP + 3alpha,7beta-dihydroxy-12-oxo-5beta-cholan-24-oate <=> NADPH + H+ + 7,12-dioxo-lithocholate (rxn53585)